MNXR114035: propane-1,2-diol:NAD+ 2-oxidoreductase

Reaction: NADH (MNXM10) + hydroxyacetone (MNXM1744) + H(+) (MNXM1) = propane-1,2-diol (MNXM1364595) + NAD(+) (MNXM8)
Mass and charge balanced.
Compounds:
- NADH (MNXM10; chebi:57945), C21H27N7O14P2, charge -2, SMILES NC(=O)C1=CN([C@@H]2O[C@H](COP(=O)([O-])OP(=O)([O-])OC[C@H]3O[C@@H](N4C=NC5=C4N=CN=C5N)[C@H](O)[C@@H]3O)[C@@H](O)[C@H]2O)C=CC1
- hydroxyacetone (MNXM1744; chebi:27957), C3H6O2, charge 0, SMILES CC(=O)CO
- H(+) (MNXM1; mnx:PROTON), H, charge 1, SMILES [H+]
- propane-1,2-diol (MNXM1364595; chebi:16997), C3H8O2, charge 0, SMILES CC(O)CO
- NAD(+) (MNXM8; chebi:57540), C21H26N7O14P2, charge -1, SMILES NC(=O)C1=CC=C[N+]([C@@H]2O[C@H](COP(=O)([O-])OP(=O)([O-])OC[C@H]3O[C@@H](N4C=NC5=C4N=CN=C5N)[C@H](O)[C@@H]3O)[C@@H](O)[C@H]2O)=C1
EC numbers: 1.1.1.6 (glycerol dehydrogenase)

The same reaction in each source database:
- KEGG R10717 (propane-1,2-diol:NAD+ 2-oxidoreductase): Propane-1,2-diol + NAD+ <=> Hydroxyacetone + NADH + H+
- ModelSEED rxn40452 (propane-1,2-diol:NAD+ 2-oxidoreductase): NAD + 1,2-Propanediol = NADH + H+ + Acetol
